One subsystem of OptFlux repository model iCM925, a genome-scale metabolic model of an organism that the file does not name: 1 reaction and 1 gene.

reaction | equation | compartment | EC | gene rule | PMID
UDPglucose--hexose-1-phosphate uridylyltransferase | gal1p + udpg <-> g1p + udpgal | cytoplasm | 2.7.7.12 | Cbei_4421 | -

Subsystem: Galactose metabolism /// Amino sugar and nucleotide sugar metabolism